Target: hsa-miR-136*
Organism: Homo sapiens
Identifier: MIMAT0004606

Regulation collected from pathway and interaction resources:
- NFKB1 (Nuclear factor NF-kappa-B p105 subunit) induces transcription of hsa-miR-136* [TransmiR; PMID 26329426]
- SMAD3 (SMAD family member 3) represses transcription of hsa-miR-136* [TransmiR; PMID 25654102]